Causal activity model. Organism: Homo sapiens.

1. activity of NUB1 [direct assay: PMID 26797281]
   is causally upstream of or within step 2 (proteasomal protein catabolic process) [direct assay: PMID 26797281]

2. proteasomal protein catabolic process
   input: SNCAIP [PMID 26797281]

Gene products: NUB1, SNCAIP

Model: Human NUB1 PMID:26797281